The links between infection, coagulation, and inflammation
Protein C anticoagulant system—anti-inflammatory effects. Charles T. Esmon. Semin Immunopathol. 2012 Jan;34(1):127-132. PMC3233668, F2

The links between infection, coagulation, and inflammation. Infection either directly triggers the activation of the intrinsic pathway through activation of factor XII or activates a series of toll-like receptors that can generate cytokines that initiate tissue factor expression. Coagulation leads to platelet activation, releasing CD40 ligand that amplifies inflammation, expression of P-selectin on cell surfaces which aids in leukocyte trafficking, and with ischemia reperfusion injury which leads to the release of HMGB 1 or histones that further trigger inflammation and tissue damage. The resultant amplified inflammatory response leads to additional tissue factor formation, thrombomodulin downregulation, complement activation, and leukocyte activation, further stimulating coagulation. Unchecked, this has the potential for devastating inflammatory and coagulation-mediated injury

Automatic matches of the figure's words to Homo sapiens gene names (unchecked): SELE, CD40, SELP, SELL, HMGB1
